# References for The Sensitivity to Sodium or Salt Stress-induced Hydrophobic Peptide (Sna) Family (TC 9.B.12)

Goddard, N.J., M.A. Dunn, L. Zhang, A.J. White, P.L. Jack and M.A. Hughes (1993). Molecular analysis and spatial expression pattern of a low-temperature-specific barley gene, blt101. Plant Mol. Biol. 23: 871-879.
Gulick, P.J., W. Shen and H. An (1994). ESI3, a stress-induced gene from Lophopyrum elongatum. Plant Physiol. 104: 799-800.
Kwok, A.C.M., F. Zhang, Z. Ma, W.S. Chan, V.C. Yu, J.S.H. Tsang, and J.T.Y. Wong. (2020). Functional responses between PMP3 small membrane proteins and membrane potential. Environ Microbiol 22: 3066-3080.
Navarre, C. and A. Goffeau. (2000). Membrane hyperpolarization and salt sensitivity induced by deletion of PMP3, a highly conserved small protein of yeast plasma membrane. EMBO. J. 19: 2515-2524.
Pokrzywa, W., B. Guerriat, J. Dodzian, and P. Morsomme. (2009). Dual sorting of the Saccharomyces cerevisiae vacuolar protein Sna4p. Eukaryot. Cell. 8: 278-286.
Qiao, H., D. Zhang, Z. Zhang, J. Meng, P. He, S. Zhang, Y. Wang, H. Cai, and Y. Li. (2025). Genome-Wide Analysis of the Gene Family in and Functional Characterization of in Salt Tolerance. Int J Mol Sci 26:.
Renard, H.F., D. Demaegd, B. Guerriat, and P. Morsomme. (2010). Efficient ER exit and vacuole targeting of yeast Sna2p require two tyrosine-based sorting motifs. Traffic 11: 931-946.
Stawiecka-Mirota, M., W. Pokrzywa, J. Morvan, T. Zoladek, R. Haguenauer-Tsapis, D. Urban-Grimal, and P. Morsomme. (2007). Targeting of Sna3p to the endosomal pathway depends on its interaction with Rsp5p and multivesicular body sorting on its ubiquitylation. Traffic 8: 1280-1296.